FRA1 (SGD:S000003952)
Organism: Saccharomyces cerevisiae S288C
Type: Gene Ontology causal activity model

Annotated activities:
- FRA1 acts in negative regulation of transcription by RNA polymerase II (part of cellular response to iron ion) [genetic interaction: PMID 18281282]
- FRA1 has no recorded molecular function [no data found: GO_REF:0000015]
Other statements:
- FRA1 (located in cytoplasm) [high throughput direct assay: PMID 14562095]
- FRA1 (located in cytosol) [direct assay: PMID 18281282]